A lipid-related gene of Homo sapiens (LIPID MAPS Proteome Database).

Similarity: Belongs to the enoyl-CoA hydratase/isomerase family.
Subcellular Location: Mitochondrion .
Domains: ClpP/crotonase-like domain; Crotonase_core_superfam

The entry described above is ECHDC3, enoyl CoA hydratase domain containing 3 (Homo sapiens).